Organism: Dichelobacter nodosus (strain VCS1703A)

Sub-pathway: 7,8-dihydroneopterin triphosphate from GTP
Step 1 of 1: GTP cyclohydrolase FolE2, gene folE2 (DNO_1248), UniProt A5EXB0, EC 3.5.4.16
  GTP + H2O = 7,8-dihydroneopterin 3'-triphosphate + formate + H(+) [RHEA:17473]
  Evidence for the pathway: by sequence model

Pathway: 7,8-dihydroneopterin triphosphate biosynthesis (cofactor biosynthesis) in Dichelobacter nodosus (strain VCS1703A).
